Ctsm (MGI:MGI:1927229)
GO-CAM causal activity model. Organism: Mus musculus.

Annotated activities:
- Ctsm has cysteine-type peptidase activity [sequence similarity: PMID 10760593]